EIF4A1: innate immunity interactions
Curated in InnateDB. Organism: Homo sapiens.

- ADRB2 physically associates with EIF4A1 (physical association). coimmunoprecipitation, epithelial cell, embryonic kidney cell line, PMID 23798571